# RAX
Organism: Homo sapiens
Identifier: Q9Y2V3
Protein name: Retinal homeobox protein Rx

Regulation collected from pathway and interaction resources:
SIX3 (Homeobox protein SIX3) activates RAX [SPIKE; PMID 20890044]
hsa-miR-29b targets the mRNA of RAX [miRTarBase; PMID 21897745]

Intercellular roles and location: intracellular